Organism: Desulfovibrionales
Source: RegPrecise 3
Regulator type: Transcription factor
Genomes: Desulfovibrio desulfuricans G20 (3 genes); Desulfovibrio vulgaris Hildenborough (4 genes); Desulfovibrio piger ATCC 29098 (4 genes); Desulfovibrio desulfuricans subsp. desulfuricans str. ATCC 27774 (2 genes); Desulfovibrio salexigens DSM 2638 (3 genes)
Most common sites: CGAATGTCGACATTTT, AAATTGTCGACAATCG, AAAATGTCGACATTTA, CGAATGTCGACATACT, AGTATGTCGACATTCG, AAAATGTCGACATTCG

Regulated gene orthologs, most conserved first:
- gltP (probable H+/Na+-glutamate symporter): 1 of 5 genomes (Desal_1393)

Regulog: DVU2644 - Desulfovibrionales
Biological process: Amino acid metabolism
Regulator family: GntR/Others
